EC 4.2.3.176: sesterfisherol synthase (BRENDA)

Protein in Aspergillus fischeri: studied in [Ye 2015]
Natural substrates and products in Aspergillus fischeri: (2E,6E,10E,14E)-geranylfarnesyl diphosphate + H2O -> sesterfisherol + diphosphate [Ye 2015]
Function in Aspergillus fischeri: physiological function (sesterfisherol synthase sesterfisherol is modified by cytochrome P450 monooxygenase NfP450 to sesterfisheric acid) [Ye 2015]
pH optimum in Aspergillus fischeri: 7.5 (assay at) [Ye 2015]
Cloning in Aspergillus fischeri: expression in Escherichia coli [Ye 2015]
Names used in Aspergillus fischeri: NFIA_55500 [Ye 2015]; NfSS [Ye 2015]; TS2 [Ye 2015]

References:
[Ye 2015] Ye, Y.; Minami, A.; Mandi, A.; Liu, C.; Taniguchi, T.; Kuzuyama, T.; Monde, K.; Gomi, K.; Oikawa, H. Genome mining for sesterterpenes using bifunctional terpene synthases reveals a unified intermediate of di/sesterterpenes (2015), J. Am. Chem. Soc., 137, 11846-11853 .